MNXR196615: reaction in the MetaNetX namespace

Reaction: 1-aci-nitro-2-(1H-indol-3-yl)ethane + glutathione = (Z)-1-(glutathion-S-yl)-N-hydroxy-2-(1H-indol-3-yl)ethan-1-imine + H2O
Mass and charge balanced.
Compounds:
- 1-aci-nitro-2-(1H-indol-3-yl)ethane (MNXM1107463; chebi:136445), C10H10N2O2, charge 0, SMILES [O-][N+](O)=CCC1=CNC2=C1C=CC=C2
- glutathione (MNXM490899; chebi:57925), C10H16N3O6S, charge -1, SMILES [NH3+][C@@H](CCC(=O)N[C@@H](CS)C(=O)NCC(=O)[O-])C(=O)[O-]
- (Z)-1-(glutathion-S-yl)-N-hydroxy-2-(1H-indol-3-yl)ethan-1-imine (MNXM1365503; metacycM:CPD-12387), C20H24N5O7S, charge -1, SMILES [NH3+][C@@H](CCC(=O)N[C@@H](CS/C(CC1=CNC2=C1C=CC=C2)=N\O)C(=O)NCC(=O)[O-])C(=O)[O-]
- H2O (WATER; mnx:WATER), H2O, charge 0, SMILES [H]O[H]

The same reaction in each source database:
- MetaCyc RXN-11421: 1-(1H-indol-3-yl)-2-aci-nitroethane + glutathione => (Z)-1-(glutathion-S-yl)-N-hydroxy-2-(1H-indol-3-yl)ethan-1-imine + H2O
